Reaction: ATP (MNXM3) + Kanamycin (MNXM741650) = ADP (MNXM40333) + kanamycin 3'-phosphate (MNXM737579)
Not balanced or not checked.
Compounds:
- ATP (MNXM3; chebi:30616), C10H12N5O13P3, charge -4, SMILES NC1=NC=NC2=C1N=CN2[C@@H]1O[C@H](COP(=O)([O-])OP(=O)([O-])OP(=O)([O-])[O-])[C@@H](O)[C@H]1O
- Kanamycin (MNXM741650; sabiorkM:5037), C18H33N3O10*2, charge 0, SMILES [*]CC1OC(OC2C(N)CC(N)C(OC3OC(CO)C(O)C(N)C3O)C2O)C([*])C(O)C1O
- ADP (MNXM40333; chebi:456216), C10H12N5O10P2, charge -3, SMILES NC1=NC=NC2=C1N=CN2[C@@H]1O[C@H](COP(=O)([O-])OP(=O)([O-])[O-])[C@@H](O)[C@H]1O
- kanamycin 3'-phosphate (MNXM737579; chebi:57909), C18H39N4O14P, charge 2, SMILES [NH3+]C[C@H]1O[C@H](O[C@H]2[C@H](O)[C@@H](O[C@H]3O[C@H](CO)[C@@H](O)[C@H]([NH3+])[C@H]3O)[C@H]([NH3+])C[C@@H]2[NH3+])[C@H](O)[C@@H](OP(=O)([O-])[O-])[C@@H]1O

The same reaction in each source database:
- SABIO-RK: ATP + Kanamycin = ADP + Kanamycin 3'-phosphate

Names: kanamycin kinase
EC numbers: 2.7.1.95 (kanamycin kinase)
Source identifiers: SABIO-RK 1947
MetaNetX MNXR144422
